Ortholog: solute carrier family 35 (UDP-galactose transporter), member B1
KEGG ortholog K15275
Symbol: SLC35B1

Functional classification
- KEGG Orthology (KO) > Brite Hierarchies > Protein families: signaling and cellular processes > Transporters
- Transporters > Solute carrier family (SLC) > SLC35: Nucleoside-sugar transporter

Genes in model organisms
- Homo sapiens (human): SLC35B1
- Mus musculus (house mouse): Slc35b1
- Drosophila melanogaster (fruit fly): meigo
- Caenorhabditis elegans (nematode): hut-1
- Saccharomyces cerevisiae (budding yeast): HUT1
- Arabidopsis thaliana (thale cress): UTR3, UTR1
- Rattus norvegicus (rat): Slc35b1
- Danio rerio (zebrafish): slc35b1
- Schizosaccharomyces pombe (fission yeast): hut1
- Oryza sativa japonica (Japanese rice): 4341421

Cross-references
- GO: 0005459
- TC: 2.A.7.11.1 2.A.7.11.4

References
- Ishida N and Kawakita M. Molecular physiology and pathology of the nucleotide sugar transporter family (SLC35). Pflugers Arch 447:768-75 (2004) doi:10.1007/s00424-003-1093-0
